Automatic matches of the figure's words to Homo sapiens gene names (unchecked): STAT6, STAT1, SRC, JAK3, STAT4, PTK2B, STAT5A, STAT2, JAK1, STAT5B, STAT3, TYK2, JAK2, EGF

Caption: Signal transducer and activator of transcription (STAT) proteins are activated by receptor and nonreceptor tyrosine kinases through several mechanisms. (A) The receptor-associated Janus family tyrosine kinases (JAKs) are activated on cytokine-receptor binding through cross-phosphorylation in the classical pathway. Activated JAKs phosphorylate tyrosine residues on the receptor (R), which become docking elements for cytoplasmic STAT proteins. STATs are subsequently phosphorylated on a single tyrosine residue in the carboxy (COOH) -terminal portion and form homo- or heterodimers through reciprocal interaction between the phosphotyrosine of one STAT and the Schmidt-Ruppin A-2 viral oncogene homolog (avian) (SRC) -homology-2 (SH2) domain of another. Dimerized STATs shift into the nucleus via importins to induce target gene transcription by binding to specific regulatory elements. (B) Receptors with intrinsic tyrosine kinase activities (RTK), including platelet-derived growth factor receptor (PDGFR), epidermal growth factor receptor (EGFR), and FMS (formerly McDonough feline sarcoma viral oncogene homolog) -related tyrosine kinase 3 (FLT3), may directly activate STATs without involvement of JAKs. (C) STATs can be phosphorylated by constitutively active nonreceptor protein tyrosine kinases (PTKs), such as SRC and BCR-ABL. (D) Unphosphorylated STATs can independently enter the nucleus to mediate gene transcription possibly by acting as a transcriptional coregulator to bind DNA. IL-6, interleukin-6; P, phosphorus.
Paper: Targeting Signal Transducer and Activator of Transcription Signaling Pathway in Leukemias. Mustafa Benekli, et al. J Clin Oncol. 2009 Sep 10;27(26):4422-4432. PMC2744278, Fig 1
Pathway figure: Signal transducer and activator of transcription (STAT) proteins are activated by receptor and nonreceptor tyrosine kinases through several mechanisms
